MNXR192765: cholest-4-en-3-one:acceptor oxidoreductase (25-hydroxylating)

Reaction: Reduced acceptor (MNXM1102419) + 25-hydroxycholest-4-en-3-one (MNXM1119265) = Acceptor (MNXM8975) + cholest-4-en-3-one (MNXM973) + H2O (WATER)
Not balanced or not checked.
Compounds:
- Reduced acceptor (MNXM1102419; keggC:C00030)
- 25-hydroxycholest-4-en-3-one (MNXM1119265; chebi:155845), C27H44O2, charge 0, SMILES C[C@H](CCCC(C)(C)O)[C@H]1CC[C@H]2[C@@H]3CCC4=CC(=O)CC[C@]4(C)[C@H]3CC[C@]12C
- Acceptor (MNXM8975; keggC:C00028)
- cholest-4-en-3-one (MNXM973; chebi:16175), C27H44O, charge 0, SMILES CC(C)CCC[C@@H](C)[C@H]1CC[C@H]2[C@@H]3CCC4=CC(=O)CC[C@]4(C)[C@H]3CC[C@]12C
- H2O (WATER; mnx:WATER), H2O, charge 0, SMILES [H]O[H]
EC numbers: 1.17.99.10 (steroid C-25 hydroxylase)

The same reaction in each source database:
- KEGG R12677 (cholest-4-en-3-one:acceptor oxidoreductase (25-hydroxylating)): Cholest-4-en-3-one + Acceptor + H2O <=> 25-Hydroxycholest-4-en-3-one + Reduced acceptor
